rosiglitazone
Type: synthetic organic, approved drug

Targets:
FFA1 receptor [FFAR1] (agonist, full agonist; pEC50 5.6; human; PMID 12565875)
Peroxisome proliferator-activated receptor-γ [PPARG] (agonist, selective; pKi 6.9; human; PMID 11720854)
Peroxisome proliferator-activated receptor-γ [PPARG] (agonist, full agonist, selective; pKd 7.4; human; PMID 9836620, 9013583, 9454824)
TRPC5 [TRPC5] (activator, activation; pEC50 4.5; human; PMID 21406603)
TRPM3 [TRPM3] (channel blocker, non-selective; human; PMID 21406603)